Sumecigrel (USAN/INN)
KEGG drug D12979
Also called: Vicagrel

## Properties
* Formula: C18H18ClNO4S
* Exact mass: 379.0645
* Mol weight: 379.86

## Efficacy
* Anticoagulant, Platelet aggregation inhibitor, Purinergic receptor P2Y12 antagonist

## Targets
* P2RY12

## Pathways of the targets
* Platelet activation (hsa04611)

## Class
* Blood modifier agent
* DG01809  P2Y12 receptor antagonist

## Classification
* Drug groups > Blood modifier agent > DG01809  P2Y12 receptor antagonist
* Target-based classification of drugs > G Protein-coupled receptors > Rhodopsin family > Purine / pyrimidine > P2RY12

## Cross-references
* CAS: 1314081-53-2
* PubChem: 504099495
